Organism: Staphylococcus aureus subsp. aureus USA300_TCH1516
Source: Abasy Atlas

Targets (8):
- Sauraur_010100010926, MFS family major facilitator transporter
- Sauraur_010100005232, hypothetical protein
- USA300HOU_0718, major facilitator transporter
- Sauraur_010100013788, ABC superfamily ATP binding cassette transporter, ABC protein
- USA300HOU_0663, ABC transporter ATP-binding protein
- norB (USA300HOU_1373), major facilitator transporter
- USA300HOU_0115, major facilitator transporter
- Sauraur_010100008755, MFS family major facilitator transporter

Regulon: USA300HOU_0119 regulon
